Pathway figure: Temporal regulation of the floral volatile benzenoid/phenylpropanoid (FVBP) pathway in petunia
Paper: Circadian Rhythms in Floral Scent Emission. Myles P. Fenske, et al. Front Plant Sci. 2016;7:462. PMC4829607, F1

Caption: Temporal regulation of the floral volatile benzenoid/phenylpropanoid (FVBP) pathway in petunia. The FVBP pathway is the primary metabolic pathway of petunia for scent production. The FVBP pathway is composed of a series of enzymes (shown in blue ovals), which includes 3-deoxy-D-arabino-heptulosonate-7-phosphate synthase (DAHPS), 5-enolpyruvylshikimate-3-phosphate synthase (EPSPS), chorismate mutase 1 (CM1), arogenate dehydratase (ADT), phenylalanine ammonia-lyase (PAL), 3-ketoacyl-CoA thiolase (KAT1), benzoyl-CoA:benzyl alcohol/phenylethanol benzoyltransferase (BPBT), S-adenosyl-L-methionine:benzoic acid/salicylic acid carboxyl methyltransferase (BSMT), and cinnamate 4-hydroxylase (C4H). These enzymes modify products of the Calvin cycle into volatile scents that are emitted by the flowers (volatile products shown in pink). Solid lines in the FVBP pathway represent single enzymatic steps, while dotted lines represent multiple steps. Representative daily mRNA expression patterns are drawn for selected genes. The relationship between LATE ELONGATED HYPOCOTYL (LHY) and GIGANTEA (GI) in the circadian oscillator was conceptualized based on knowledge obtained from Arabidopsis research and their expression patterns in petunia. Transcriptional regulators in the FVBP pathway are highlighted by yellow backgrounds, including ODORANT 1 (ODO1), EMISSION OF BENZENOIDS I (EOBI), EOBII, and MYB4. Solid arrows connecting transcription factors to FVBP genes denote confirmation of direct molecular binding demonstrated by electrophoretic mobility shift assay (EMSA), yeast one-hybrid, and/or transient reporter assay; dashed lines lack this confirmation. EOBI may regulate the FVBP gene expression more directly (not through the regulation of ODO1). The general emission pattern of benzenoid compounds is shown in the bottom left-hand corner; this profile is synthesized based on daily scent emission profiles of four major benzenoids in .
